Organism: Homo sapiens
Source: CPAD, pathway

Members (2):
- ADAM10, OLR1

Category: TNF-alpha/NF-kappa B signaling pathway